# Quinestrol
KEGG compound C07619

Properties
- Formula: C25H32O2
- Exact mass: 364.2402
- Mol weight: 364.52

Classification
- Lipids > ST  Sterol lipids > ST02 Steroids > ST0201 C18 steroids (estrogens) and derivatives

Comment
- Same as: D00576

Cross-references
- CAS: 152-43-2
- PubChem: 9821
- LIPIDMAPS: LMST02010037
- NIKKAJI: J5.865C
